Pathway figure: Pyroptosis in inflammation and cancer
Paper: Role of pyroptosis in inflammation and cancer. Xiang Wei, et al. Cell Mol Immunol. 2022 Aug 15 ;19(9):971-992. PMC9376585, F1
Automatic matches of the figure's words to Homo sapiens gene names (unchecked): NLRP3, GSDMD, AIM2, NLRP1, NLRC4

Caption: Basic mechanisms of canonical and noncanonical inflammasomes. The mechanisms of pyroptosis are divided into canonical pathways activated by caspase-1 and noncanonical pathways activated by caspase-11/4/5. Activated caspase-1/11 can induce the formation of GSDMD-NT, which contributes to the perforation of the cell membrane and enhances the capability of processing IL-1β and IL-18. Canonical inflammasomes, including NLRP3, AIM2, NLRP1, PYRIN, and NLRC4 inflammasomes, are usually composed of PRR, ASC, and pro-caspase-1. NLRP3 is triggered by endogenous danger signals, such as pore-forming toxins, crystalline structures, extracellular ATP, and RNA. NLRP1 is mainly activated by physiologically relevant factors, including the lethal toxin found in anthrax and muramyl dipeptide. NLRC4 typically responds to bacterial flagellin and PrgJ, which are rod and needle proteins. AIM2 directly binds to cytosolic dsDNA from DNA viruses to activate them. Pyrin activation is caused by exposure to pathogenic toxins. The noncanonical pyroptosis pathway is directly triggered by LPS from extracellular Gram‐negative bacteria
